Organism: Drosophila melanogaster

Ligands in cell-cell communication lists:
- Wnt2 (Protein Wnt-2): listed by FlyPhoneDB, FlyPhoneDB2; other; high rank; annotation

Receptor: otk2